Relations of Homo sapiens MVD in Comparative Toxicogenomics Database, through Pathway Commons
Gene-to-gene relations here were derived automatically, often by joining two papers through a shared chemical. They need not mean that one gene acts on the other.

MVD controls consumption of ATP [PMID 9392419].
MVD has its expression controlled by IFNA1 [PMID 20370541]; IFNA13 [PMID 20370541]; TP53 [PMID 26512780].
MVD has its state changed by OGA.
MVD is affected by 2,2',4,4'-Tetrabromodiphenyl ether [PMID 31173147]; 2,3,7,8-tetrachlorodibenzodioxine [PMID 16960034, 18295293, 20106945, 28213091, 31225620, 32109520]; 22-Hydroxycholesterol [PMID 19426978]; 4,4'-sulfonyldiphenol [PMID 34186270]; 8-Br-cAMP [PMID 22079614]; Archazolid B [PMID 25218289]; Bisphenol B [PMID 34186270]; Lactic Acid [PMID 30851411]; O-methyleugenol [PMID 32234424]; aflatoxin B1 [PMID 19770486, 20106945, 27153756, 32234424]; aristolochic acid A [PMID 33212167]; avobenzone [PMID 31016361]; benzo[a]pyrene [PMID 19770486, 21632981, 21871943, 22228805, 32234424]; beta-naphthoflavone [PMID 22234961, 31225620]; bisphenol A [PMID 30903817, 31601247, 34186270]; bisphenol F [PMID 34186270]; cadmium atom [PMID 35301059]; carmustine [PMID 15980968]; celecoxib [PMID 17224647]; cisplatin [PMID 24280081, 27392435, 27594783]; copper(II) chloride [PMID 34921933]; copper(II) oxide [PMID 22077320]; copper(II) sulfate [PMID 19549813]; curcumin [PMID 17198877]; cyclosporin A [PMID 20106945, 21632981, 25562108].
MVD is affected by diazinon [PMID 22964155]; dinophysistoxin 1 [PMID 28939011]; doxorubicin [PMID 29803840]; enzyme inhibitor [PMID 23301498]; ethyl methanesulfonate [PMID 23649840]; formaldehyde [PMID 23649840]; genistein [PMID 16705744]; hydroquinone O-beta-D-glucopyranoside [PMID 17103032]; isobutanol [PMID 29432896]; isotretinoin [PMID 20436886]; ivermectin [PMID 32959892]; methyl methanesulfonate [PMID 23649840]; nickel sulfate [PMID 18651567, 22714537]; obeticholic acid [PMID 27939613]; okadaic acid [PMID 28939011]; paracetamol [PMID 26690555, 29246445]; perfluorononanoic acid [PMID 32588087]; perfluorooctane-1-sulfonic acid [PMID 32588087]; phenylpropanolamine [PMID 27756839]; potassium dichromate [PMID 11678601, 23718831]; quercetin [PMID 21632981]; silicon dioxide [PMID 25895662]; sodium arsenite [PMID 25524072, 31532247]; sunitinib [PMID 31533062]; tebuconazole [PMID 30458266].
MVD is affected by testosterone [PMID 33359661]; valproic acid [PMID 22045034, 29154799]; zidovudine [PMID 20370541]; zoledronic acid [PMID 24714768].